Estriol
Hemiculter leucisculus, Comparative Toxicogenomics Database, MeSH D004964

Effects on cell and tissue processes:
- [Water Pollutants, Chemical results in increased xenobiotic transport] which results in increased uptake of Estriol, in Muscle, Skeletal (PMID 30172116)
